3 reactions in ModelSEED biochemistry, ordered through shared intermediates.

1. ATP + H+ + (R)-Lipoic acid <=> PPi + Lipoyl-AMP
  ATP:lipoate adenylyltransferase, rxn15699; EC 2.7.7.63
2. Lipoyl-AMP + Lipoyl-Protein <=> AMP + Lipoyl-Protein-N6-lipoyllysine
  lipoate protein ligase, rxn25056; EC 2.7.7.63
3. Lipoyl-AMP + BCCP-monomers <=> AMP + 2 H+ + Lipoyl-Protein-N6-lipoyllysine
  unnamed reaction, rxn41745

The MetaCyc pathway above is lipoate salvage I.
Classes: Lipoate Biosynthesis; Cofactor, Prosthetic Group, Electron Carrier, and Vitamin Biosynthesis